Regulation of metabolism and metabolically-regulated signals by integrins
Integrins and Cell Metabolism: An Intimate Relationship Impacting Cancer. Rehman Ata, et al. Int J Mol Sci. 2017 Jan;18(1):189. PMC5297821, Figure 2

Regulation of metabolism and metabolically-regulated signals by integrins. (A) Focal adhesion kinase (FAK) plays a role in the activation of the PI3K-AKT-mTORC1 pathway upon integrin activation. mTORC1 activation by β1 integrin regulates Twist, which promotes EMT and transition to aerobic glycolysis. TGFβ1 stimulation also leads to integrin-linked kinase (ILK)-dependent PI3K-AKT-mTORC1 pathway, as ILK binds to Rictor, a protein component of mTORC1. The ILK-mTORC1 interaction regulates epithelial-mesenchymal transition (EMT); (B) integrin signaling regulates the Hippo signaling pathway through ILK. ILK inhibits upstream regulators of YAP/TAZ, which allows for YAP/TAZ activation and translocation to the nucleus, and thus upregulation of genes promoting cell proliferation and survival; (C) β1 integrin interacts with CD98, a protein involved in amino acid transport; increased amino acid levels activate mTORC1. CD98 controls β1 integrin recycling and clustering, leading to increased cell surface levels of β1 integrin, and FAK/PI3K signaling events; (D) α5 integrin controls Rac activation and collagenase I expression through a signaling mechanism involving mitochondrial depolarization and ROS production, indicating integrin-dependent control of mitochondrial metabolism. Red lines indicated positive regulation (arrowheads) or negative regulation (bars).
